OptFlux repository model iOD907: Toluene degradation
Organism: Kluyveromyces lactis NRRL Y-1140
1 reaction and 2 genes.

reaction | equation | compartment | EC | gene rule | PMID
01729: R05575 C3 ((Hydroxymethylphenyl)succinyl-CoA+NAD+<=>Benzoylsuccinyl-CoA+NADH+H+) | C00003 NAD+ + C09819 (Hydroxymethylphenyl)succinyl-CoA <-> C00004 NADH + C00080 H+ + C09820 Benzoylsuccinyl-CoA | cytoplasmic | 1.1.1.35 | FOX2_KLULA_KLLA0E13817g or IFA38_KLLA0B09812g | -

Genes: FOX2_KLULA_KLLA0E13817g, IFA38_KLLA0B09812g